MNXR205359: reaction in the MetaNetX namespace

Reaction: 3(S)-Hydroxy-11Cis-Docosenoyl Coenzyme A (MNXM1560520) = (2E,11Z)-docosadienoyl-CoA (MNXM744592) + H2O (WATER)
Mass and charge balanced.

The same reaction in each source database:
- VMH HMR_2355: 3(S)-Hydroxy-11Cis-Docosenoyl Coenzyme A => Water + Trans,Cis-2,11-Docosadienoyl Coenzyme A
